CCDC185 (Homo sapiens): relations recorded in Comparative Toxicogenomics Database

CCDC185 is affected by 17beta-estradiol [PMID 31614463]; S-(1,2-dichlorovinyl)-L-cysteine [PMID 35811015]; benzo[a]pyrene [PMID 27901495]; lipopolysaccharide [PMID 35811015]; valproic acid [PMID 29154799].